# GTF3A (general transcription factor IIIA)

Organism: Homo sapiens
Source: OmniPath curated transcription factor targets

Targets, with the resources that list them (5):
- ADM (adrenomedullin): CollecTRI, DoRothEA, TRRUST; PMID 12630823
- BAG3 (BAG cochaperone 3): CollecTRI, DoRothEA, TRRUST; PMID 19282432
- FUS (FUS DNA/RNA binding protein): CollecTRI, DoRothEA, TRRUST; PMID 12364590
- RAD51B (RAD51 paralog B): CollecTRI, DoRothEA, TRRUST; PMID 9878257
- STAT1 (signal transducer and activator of transcription 1): CollecTRI, DoRothEA, TRRUST; PMID 12364590
